Piridicillin sodium (USAN)
KEGG drug D05496

## Properties
* Formula: C32H34N5O11S2. Na
* Exact mass: 751.1594
* Mol weight: 751.76

## Efficacy
* Antibacterial, Cell wall biosynthesis inhibitor

## Targets
* penicillin binding protein

## Pathways of the targets
* Peptidoglycan biosynthesis (ko00550)

## Interactions
* Drug interaction

## Class
* Antibacterial
* DG01710  beta-Lactam antibiotic
* DG01713  Penicillin skeleton group
* DG01480  Penicillin

## Classification
* Drug groups > Antibacterial > DG01710  beta-Lactam antibiotic > DG01713  Penicillin skeleton group > DG01480  Penicillin
* Antimicrobials > Antibacterials > Cell wall biosynthesis inhibitor, beta-lactam > Other penicillin

## Comment
* beta-Lactam, penicillin

## Cross-references
* CAS: 69402-03-5
* PubChem: 47207165
* LigandBox: D05496
* NIKKAJI: J19.079I
